# TM1030 regulon

Organism: Thermotoga maritima MSB8
Source: RegPrecise 3
Regulator type: Transcription factor
Regulation mode: repressor
Size: 3 genes in 1 operons
Method: comparative genomics reconstruction; positions are relative to the first gene's start codon

Regulated operons:
Operon TM1028-TM1029-TM1030
  Site: ATTTGACTGACCAGTCAATC at -34 (score 7.1)
  TM1028: Predicted ABC transport system, ATP-binding protein
  TM1029: Predicted ABC transport system, permease protein
  TM1030: Predicted multidrug resistance transcription regulator, TetR family

Biological process: Multidrug resistance
Regulator family: TetR
Regulator locus tag: TM1030
Regulog: TM1030 - Thermotogales
